# Dlg1
Organism: Mus musculus
Protein name: MAGUK scaffold protein DLG1

Ligands in cell-cell communication lists:
Cadm1 (Cell adhesion molecule 1): listed by NicheNet v1; predicted
Dsc2 (Desmocollin-2): listed by NicheNet v1; predicted
Dsg2 (Desmoglein-2): listed by NicheNet v1; predicted
Jag2 (Protein jagged-2): listed by NicheNet v1; predicted
Pcdh7: listed by NicheNet v1; predicted
Tgfa (Protransforming growth factor alpha): listed by NicheNet v1; predicted
Wnt3 (Proto-oncogene Wnt-3): listed by NicheNet v1; predicted
Wnt3a (Protein Wnt-3a): listed by NicheNet v1; predicted